MIR766 (Homo sapiens): relations recorded in Comparative Toxicogenomics Database

MIR766 is affected by 17beta-estradiol [PMID 22950660, 24877718]; hydrogen peroxide [PMID 26339600]; paracetamol [PMID 28545106]; potassium bromate [PMID 30559759]; sodium arsenite [PMID 28972549].